PIAS4
Organism: Homo sapiens
Modification: sumoylation
Protein name: E3 SUMO-protein ligase PIAS4

Substrates and sites (the sources may list a subunit or partner of the modifying enzyme):
- NR4A2: Lys577 [HPRD; PMID 14559918]